Regulator: ROD1
Species: Saccharomyces cerevisiae S288C
Database: Saccharomyces Genome Database
Regulator gene: YOR018W, Rod1p

Repressed targets (1):
- JEN1 (YKL217W), monocarboxylate/H+ symporter: Western blot, cellular response to glucose stimulus
